MNXR133164: reaction in the MetaNetX namespace

Reaction: Trihydroxyvitamin D3 (MNXM165195) + NADP(+) (MNXM5) + H2O (WATER) = 1-beta, 25-Dihydroxyvitamin D3 (MNXM165467) + O2 (MNXM735438) + NADPH (MNXM738702)
Not balanced or not checked.
EC numbers: 1.14

The same reaction in each source database:
- SABIO-RK 7067: H+ + NADPH + O2 + 1-beta, 25-Dihydroxyvitamin D3 = H2O + NADP+ + Trihydroxyvitamin D3
